Bag6
Organism: Mus musculus
Protein name: Large proline-rich protein BAG6

Receptors in cell-cell communication lists:
- Ncr3-ps: listed by CellChatDB v2; BAG signalling; secreted signaling; PMID 30021652